EC 2.5.1.89: tritrans,polycis-undecaprenyl-diphosphate synthase [geranylgeranyl-diphosphate specific]

Reaction catalysed:
- geranylgeranyl diphosphate + 7 isopentenyl diphosphate = tri-trans,hepta-cis-undecaprenyl diphosphate + 7 diphosphate
Comments:
- This enzyme is involved in the biosynthesis of the glycosyl carrier lipid in some archaebacteria.
- Unlike EC 2.5.1.31, its counterpart in most bacteria, it prefers geranylgeranyl diphosphate to farnesyl diphosphate as the allylic substrate, resulting in production of a tritrans,polycis variant of undecaprenyl diphosphate.
Class: Transferases (EC 2.-.-.-) > Transferring alkyl or aryl groups, other than methyl groups (EC 2.5.-.-) > Transferring alkyl or aryl groups, other than methyl groups (EC 2.5.1.-)
Rhea reactions: geranylgeranyl diphosphate + 7 isopentenyl diphosphate = tri-trans,hepta-cis-undecaprenyl diphosphate + 7 diphosphate (RHEA:27622)
Cofactors recorded on its proteins: Mg(2+) (20)

Swiss-Prot proteins (20 in 20 organisms):
- Aeropyrum pernix (strain ATCC 700893 / DSM 11879 / JCM 9820 / NBRC 100138 / K1): uppS (Q9YC66)
- Archaeoglobus fulgidus (strain ATCC 49558 / DSM 4304 / JCM 9628 / NBRC 100126 / VC-16): uppS (O29049)
- Haloarcula marismortui (strain ATCC 43049 / DSM 3752 / JCM 8966 / VKM B-1809) (Halobacterium marismortui): uppS (Q5V1I1)
- Halobacterium salinarum (strain ATCC 700922 / JCM 11081 / NRC-1) (Halobacterium halobium): uppS (Q9HP68)
- Methanocaldococcus jannaschii (strain ATCC 43067 / DSM 2661 / JAL-1 / JCM 10045 / NBRC 100440) (Methanococcus jannaschii): uppS (Q58767)
- Methanopyrus kandleri (strain AV19 / DSM 6324 / JCM 9639 / NBRC 100938): uppS (Q8TXA7)
- Methanosarcina acetivorans (strain ATCC 35395 / DSM 2834 / JCM 12185 / C2A): uppS (Q8TJQ7)
- Methanosarcina mazei (strain ATCC BAA-159 / DSM 3647 / Goe1 / Go1 / JCM 11833 / OCM 88) (Methanosarcina frisia): uppS (Q8PZ76)
- Methanothermobacter thermautotrophicus (strain ATCC 29096 / DSM 1053 / JCM 10044 / NBRC 100330 / Delta H) (Methanobacterium thermoautotrophicum): uppS (O26334)
- Picrophilus torridus (strain ATCC 700027 / DSM 9790 / JCM 10055 / NBRC 100828 / KAW 2/3): uppS (Q6KZ89)
- Pyrobaculum aerophilum (strain ATCC 51768 / DSM 7523 / JCM 9630 / CIP 104966 / NBRC 100827 / IM2): uppS (Q8ZU54)
- Pyrococcus abyssi (strain GE5 / Orsay): uppS (Q9V157)
- Pyrococcus furiosus (strain ATCC 43587 / DSM 3638 / JCM 8422 / Vc1): uppS (Q8U0I8)
- Pyrococcus horikoshii (strain ATCC 700860 / DSM 12428 / JCM 9974 / NBRC 100139 / OT-3): uppS (O59258)
- Saccharolobus solfataricus (strain ATCC 35092 / DSM 1617 / JCM 11322 / P2) (Sulfolobus solfataricus): uppS (Q980W4)
- Sulfolobus acidocaldarius (strain ATCC 33909 / DSM 639 / JCM 8929 / NBRC 15157 / NCIMB 11770): uppS (Q9HH76)
- Sulfurisphaera tokodaii (strain DSM 16993 / JCM 10545 / NBRC 100140 / 7) (Sulfolobus tokodaii): uppS (Q976K2)
- Thermococcus kodakarensis (strain ATCC BAA-918 / JCM 12380 / KOD1) (Pyrococcus kodakaraensis (strain KOD1)): uppS (Q5JGE1)
- Thermoplasma acidophilum (strain ATCC 25905 / DSM 1728 / JCM 9062 / NBRC 15155 / AMRC-C165): uppS (Q9HKQ0)
- Thermoplasma volcanium (strain ATCC 51530 / DSM 4299 / JCM 9571 / NBRC 15438 / GSS1): uppS (Q97B58)
